propargylglycine
organism not stated, Comparative Toxicogenomics Database, MeSH C009055

Propargylglycine results in decreased activity of protein:
- CTH (PMID 22340159)
